MNXR195405: O16 antigen polymerase (periplasm)

Reaction: (O16 antigen)4-undecaprenyl diphosphate (MNXM1137686) + di-trans,octa-cis-undecaprenyl diphosphate (MNXM1364683) + H(+) (MNXM1) = (O16 antigen)3-undecaprenyl diphosphate (MNXM1371357) + beta-D-Galf-(1->6)-alpha-D-Glc-(1->3)-alpha-L-Rha-(1->3)-alpha-D-GlcNAc-PP-Und (MNXM1371991)
Mass and charge balanced.
Compounds:
- (O16 antigen)4-undecaprenyl diphosphate (MNXM1137686; metacycM:CPD0-2214), C191H310N4O107P2, charge -2, SMILES CC(=O)N[C@H]1[C@@H](OP(=O)([O-])OP(=O)([O-])OC/C=C(\C)CC/C=C(/C)CC/C=C(/C)CC/C=C(/C)CC/C=C(/C)CC/C=C(/C)CC/C=C(/C)CC/C=C(/C)CC/C=C(\C)CC/C=C(\C)CCC=C(C)C)O[C@H](CO[C@H]2O[C@H](CO)[C@@H](O)[C@H](O)[C@H]2O)[C@@H](O)[C@@H]1O[C@@H]1O[C@@H](C)[C@H](O)[C@@H](O[C@H]2O[C@H](CO[C@@H]3O[C@@H]([C@H](O)CO)[C@H](O)[C@H]3O[C@H]3O[C@H](CO[C@H]4O[C@H](CO)[C@@H](O)[C@H](O)[C@H]4O)[C@@H](O)[C@H](O[C@@H]4O[C@@H](C)[C@H](O)[C@@H](O[C@H]5O[C@H](CO[C@@H]6O[C@@H]([C@H](O)CO)[C@H](O)[C@H]6O[C@H]6O[C@H](CO[C@H]7O[C@H](CO)[C@@H](O)[C@H](O)[C@H]7O)[C@@H](O)[C@H](O[C@@H]7O[C@@H](C)[C@H](O)[C@@H](O[C@H]8O[C@H](CO[C@@H]9O[C@@H]([C@H](O)CO)[C@H](O)[C@H]9O[C@H]9O[C@H](CO[C@H]%10O[C@H](CO)[C@@H](O)[C@H](O)[C@H]%10O)[C@@H](O)[C@H](O[C@@H]%10O[C@@H](C)[C@H](O)[C@@H](O[C@H]%11O[C@H](CO[C@@H]%12O[C@@H]([C@H](O)CO)[C@H](O)[C@H]%12O)[C@@H](O)[C@H](O)[C@H]%11O)[C@H]%10OC(C)=O)[C@H]9NC(C)=O)[C@@H](O)[C@H](O)[C@H]8O)[C@H]7OC(C)=O)[C@H]6NC(C)=O)[C@@H](O)[C@H](O)[C@H]5O)[C@H]4OC(C)=O)[C@H]3NC(C)=O)[C@@H](O)[C@H](O)[C@H]2O)[C@H]1OC(C)=O
- di-trans,octa-cis-undecaprenyl diphosphate (MNXM1364683; chebi:58405), C55H89O7P2, charge -3, SMILES CC(C)=CCC/C(C)=C/CC/C(C)=C/CC/C(C)=C\CC/C(C)=C\CC/C(C)=C\CC/C(C)=C\CC/C(C)=C\CC/C(C)=C\CC/C(C)=C\CC/C(C)=C\COP(=O)([O-])OP(=O)([O-])[O-]
- H(+) (MNXM1; mnx:PROTON), H, charge 1, SMILES [H+]
- (O16 antigen)3-undecaprenyl diphosphate (MNXM1371357; metacycM:CPD0-2280), C157H255N3O82P2, charge -2, SMILES CC(=O)N[C@H]1[C@@H](OP(=O)([O-])OP(=O)([O-])OC/C=C(\C)CC/C=C(/C)CC/C=C(/C)CC/C=C(/C)CC/C=C(/C)CC/C=C(/C)CC/C=C(/C)CC/C=C(/C)CC/C=C(\C)CC/C=C(\C)CCC=C(C)C)O[C@H](CO[C@H]2O[C@H](CO)[C@@H](O)[C@H](O)[C@H]2O)[C@@H](O)[C@@H]1O[C@@H]1O[C@@H](C)[C@H](O)[C@@H](O[C@H]2O[C@H](CO[C@@H]3O[C@@H]([C@H](O)CO)[C@H](O)[C@H]3O[C@H]3O[C@H](CO[C@H]4O[C@H](CO)[C@@H](O)[C@H](O)[C@H]4O)[C@@H](O)[C@H](O[C@@H]4O[C@@H](C)[C@H](O)[C@@H](O[C@H]5O[C@H](CO[C@@H]6O[C@@H]([C@H](O)CO)[C@H](O)[C@H]6O[C@H]6O[C@H](CO[C@H]7O[C@H](CO)[C@@H](O)[C@H](O)[C@H]7O)[C@@H](O)[C@H](O[C@@H]7O[C@@H](C)[C@H](O)[C@@H](O[C@H]8O[C@H](CO[C@@H]9O[C@@H]([C@H](O)CO)[C@H](O)[C@H]9O)[C@@H](O)[C@H](O)[C@H]8O)[C@H]7OC(C)=O)[C@H]6NC(C)=O)[C@@H](O)[C@H](O)[C@H]5O)[C@H]4OC(C)=O)[C@H]3NC(C)=O)[C@@H](O)[C@H](O)[C@H]2O)[C@H]1OC(C)=O
- beta-D-Galf-(1->6)-alpha-D-Glc-(1->3)-alpha-L-Rha-(1->3)-alpha-D-GlcNAc-PP-Und (MNXM1371991; metacycM:CPD0-2279), C89H145NO32P2, charge -2, SMILES CC(=O)N[C@H]1[C@@H](OP(=O)([O-])OP(=O)([O-])OC/C=C(\C)CC/C=C(/C)CC/C=C(/C)CC/C=C(/C)CC/C=C(/C)CC/C=C(/C)CC/C=C(/C)CC/C=C(/C)CC/C=C(\C)CC/C=C(\C)CCC=C(C)C)O[C@H](CO[C@H]2O[C@H](CO)[C@@H](O)[C@H](O)[C@H]2O)[C@@H](O)[C@@H]1O[C@@H]1O[C@@H](C)[C@H](O)[C@@H](O[C@H]2O[C@H](CO[C@@H]3O[C@@H]([C@H](O)CO)[C@H](O)[C@H]3O)[C@@H](O)[C@H](O)[C@H]2O)[C@H]1OC(C)=O

The same reaction in each source database:
- ModelSEED rxn09024 (O16 antigen polymerase (periplasm); O16 antigen polymerase; O16AP3pp): (O16 antigen)x3 undecaprenyl diphosphate + O16 antigen undecaprenyl diphosphate = Bactoprenyl diphosphate + (O16 antigen)x4 undecaprenyl diphosphate
